Relations of Homo sapiens SPRYD3 in Comparative Toxicogenomics Database, through Pathway Commons

SPRYD3 is affected by (-)-epigallocatechin 3-gallate [PMID 22079256]; Arsenic [PMID 25304211]; FR900359 [PMID 37730182]; acrolein [PMID 32699268]; acrylamide [PMID 32763439]; alpha-pinene [PMID 32699268]; aristolochic acid A [PMID 33212167]; cadmium atom [PMID 35301059]; caffeine [PMID 35688186]; coumarin [PMID 35688186]; cyclosporin A [PMID 25562108]; hydrogen peroxide [PMID 20044591]; ozone [PMID 32699268]; potassium chromate [PMID 22079256]; sodium arsenite [PMID 34032870]; temozolomide [PMID 31758290]; urethane [PMID 28818685]; valproic acid [PMID 29154799]; volatile organic compound [PMID 32699268]; zoledronic acid [PMID 20977926].